2-(((3-(morpholinylmethyl)-2H-chromen-8-yl)oxy)methyl)morpholine
Rattus norvegicus, Comparative Toxicogenomics Database, MeSH C112429

Effects on cell and tissue processes:
- [2-(((3-(morpholinylmethyl)-2H-chromen-8-yl)oxy)methyl)morpholine binds to and results in decreased activity of HTR1B protein] inhibits the reaction [Serotonin results in decreased inhibitory postsynaptic potential], in Periaqueductal Gray, Neurons (PMID 19014464)
- [2-(((3-(morpholinylmethyl)-2H-chromen-8-yl)oxy)methyl)morpholine co-treated with BRL 15572] inhibits the reaction [Sumatriptan results in decreased inhibitory postsynaptic potential], in Periaqueductal Gray, Neurons (PMID 19014464)
